EC 3.4.24.64: mitochondrial processing peptidase (BRENDA) (part 2 of 4)
Reaction: Release of N-terminal targetting peptides from precursor proteins imported into the mitochondrion, typically with Arg in position P2

Substrates and products (continued):
- Cytochrome b2 precursor + H2O -> Cytochrome b2 intermediate form (tested as fusion protein b2-DFHR); Neurospora crassa [Bassham 1994]
- Cytochrome c oxidase subunit IV precursor + H2O -> Cytochrome c oxidase subunit IV; Saccharomyces cerevisiae, Saccharomyces cerevisiae D-273-10B, Rattus norvegicus [Yang 1988, Waltner 1995]
- Cytochrome c oxidase subunit V precursor + H2O -> Cytochrome c oxidase subunit V; Saccharomyces cerevisiae [Böhni 1983a, Böhni 1983b]
- Cytochrome c1 precursor + H2O -> Cytochrome c1 intermediate form (membrane-bound enzyme); Saccharomyces cerevisiae [Böhni 1983a, Böhni 1983b, Yang 1988]
- DAC-MDH5-25 + H2O -> ?; Saccharomyces cerevisiae [Kojima 1998]
- Enoyl-CoA hydratase precursor + H2O -> ? (EC 4.2.1.17); Rattus norvegicus [Miura 1986]
- epidermal growth factor receptor preprotein + H2O -> mature epidermal growth factor receptor + prepeptide of epidermal growth factor receptor (analysis of the fluorescence resonance energy transfer between EGFP fused to a yeast aconitase presequence and regiospecific 7-dietylamino-3-(4'-maleimidyl phenyl)-4-methyl coumarin-labelled yeast MPPs, overview); Saccharomyces cerevisiae [Nishino 2007]
- F1-ATPase alpha-subunit precursor + H2O -> F1-ATPase alpha-subunit; Saccharomyces cerevisiae, Saccharomyces cerevisiae D-273-10B [Böhni 1983a, Böhni 1983b]
- F1-ATPase beta-subunit precursor + H2O -> F1-ATPase beta-subunit; Saccharomyces cerevisiae, Saccharomyces cerevisiae D-273-10B, Neurospora crassa, Rattus norvegicus [Böhni 1983a, Böhni 1983b, Yang 1988, Jensen 1988, Schneider 1990, Isaya 1991]
- F1-ATPase beta-subunit precursor + H2O -> F1-ATPase beta-subunit (F0F1-ATP-synthase F1beta subunit precursor from Neurospora crassa); Spinacia oleracea, Solanum tuberosum [Eriksson 1992]
- F1-ATPase beta-subunit precursor + H2O -> F1-ATPase beta-subunit (F0F1-ATP-synthase F1beta subunit precursor from Nicotiana plumbaginifolia); Spinacia oleracea, Solanum tuberosum [Eriksson 1992, Emmermann 1993a, Emmermann 1993b, Sj๖ling 1994]
- F1-ATPase beta-subunit precursor + H2O -> F1-ATPase beta-subunit (cleavage site: Phe40-Ala41); Neurospora crassa [Bassham 1994]
- F1-ATPase beta-subunit precursor + H2O -> F1-ATPase beta-subunit (no cleavage with isolated enzyme subunits); Solanum tuberosum [Emmermann 1993b]
- frataxin + H2O -> mature frataxin 56-210 + prepeptide (removal of the N-terminal peptide, MPP cleavage site between residues 55 and 56; product: the N-terminus of MPP-processed frataxin shows a unique high-affinity iron site, and this iron center appears to mediate a self-cleavage reaction, overview); Homo sapiens [Yoon 2007]
- malate dehydrogenase + H2O -> ? (processing); Saccharomyces cerevisiae [Shimokata 1998]
- MAS1 precursor + H2O -> MAS1 (MAS1 takes part in its own precursor activation); Saccharomyces cerevisiae [Witte 1988]
- MDH 1-21 (14A) peptide MLSALARPVGAALARS FSTSA + H2O -> ?; Rattus norvegicus [Kitada 2001]
- MDH 2-17 + H2O -> ?; Saccharomyces cerevisiae [Taylor 2001]
- MDH1-21 + H2O -> ? (synthetic peptide substrate); Rattus norvegicus [Kitada 1998]
- Medium chain acyl-CoA dehydrogenase precursor + H2O -> ? (EC 1.3.99.3); Rattus norvegicus [Miura 1986]
- Methylmalonyl-CoA mutase + H2O -> Methylmalonyl-CoA mutase (from human); Rattus norvegicus [Isaya 1991]
- Mitochondrial alcohol dehydrogenase precursor + H2O -> Mitochondrial alcohol dehydrogenase; Saccharomyces cerevisiae [Yang 1988]
- mitochondrial carrier protein + H2O -> ?; Solanum tuberosum [Murcha 2004]
- mitochondrial glycerol-3-phosphate dehydrogenase + H2O -> processed mitochondrial glycerol-3-phosphate dehydrogenase + prepeptide (arginine residue at the -2 position from the MPP cleavage site, a possible processing site is indicated around residue 40, estimated from deletion experiments); Antonospora locustae [Burri 2006]
- mitochondrial malate dehydrogenase precursor + H2O -> mitochondrial malate dehydrogenase + mitochondrial malate dehydrogenase transit peptide; Rattus norvegicus [Kumamoto 1986]
- mitochondrial malate dehydrogenase precursor + H2O -> mitochondrial malate dehydrogenase + mitochondrial malate dehydrogenase transit peptide (from rat); Rattus norvegicus [Saavedra-Alanis 1994]
- mitochondrial malate dehydrogenase precursor + H2O -> mitochondrial malate dehydrogenase + mitochondrial malate dehydrogenase transit peptide (from rat; product: from rat); Rattus norvegicus [Isaya 1991]
- mitochondrial malate dehydrogenase precursor + H2O -> mitochondrial malate dehydrogenase + mitochondrial malate dehydrogenase transit peptide (the extreme C-terminus of the alpha-subunit of mitochondrial processing peptidase provides mechanical support to the C-terminal domain of the protein during its extensive conformational change accompanying the substrate recognition site); Saccharomyces cerevisiae [Janata 2004]
- mitochondrial matrix proteins + H2O -> ?; Homo sapiens [Marcondes 2015]
- Mitochondrial proteins with artificial precursors + H2O -> ? (cleavage specificity); Rattus norvegicus [Isaya 1991]
- Mitochondrial proteins with artificial precursors + H2O -> ? (containing presequence of ATPase subunit 9 fused to dehydrofolate reductase, i.e. pre-Su9-DHFR); Saccharomyces cerevisiae [Geli 1993]
- MLSALARPVGAALARSFSTSA + H2O -> ? (i.e. mouse malate dehydrogenase precursor MDH1-21); Brugia malayi, Caenorhabditis elegans [Nomura 2006]
- MPP precursor + H2O -> MPP (i.e. alpha-MPP, processed by the combined mature forms of MPP and processing enhancing protein; product: i.e. alpha-MPP); Neurospora crassa [Schneider 1990]
- MPP precursor + H2O -> MPP (product: i.e. alpha-MPP); Neurospora crassa [Bassham 1994]
- MPPI precursor + H2O -> MPPI (MPPI presumably takes part in its own precursor activation); Rattus norvegicus [Kleiber 1990]
- N-DACMDH + H2O -> ?; Rattus norvegicus [Kitada 1998]
- Nfs1 + H2O -> processed Nfs1 (recombinant His-tagged substrate. Nfs1 is a highly conserved mitochondrial cysteine desulfurase with dual localization in mitochondria and nuclei, mechanism of Nfs1 distribution, overview); Saccharomyces cerevisiae [Naamati 2009]
- nuclear-encoded polyprotein precursor + H2O -> ? (the nuclear-encoded protein RPS14 (ribosomal protein S14) of rice mitochondria is synthesized in the cytosol as a polyprotein consisting of a large N-terminal domain comprising preSDHB (succinate dehydrogenase B precursor) and the C-terminal RPS14. After the preSDHBÂRPS14 polyprotein is transported into the mitochondrial matrix, the protein is processed into three peptides: the N-terminal prepeptide, the SDHB domain and the C-terminal mature RPS14. MPP (mitochondrial processing peptidase) plays an essential role in processing of the polyprotein. Purified yeast MPP cleaves both the N-terminal presequence and the connector region between SDHB and RPS14. The connector region is processed more rapidly than the presequence. The cleavage site between SDHB and RPS14 is located in an MPP processing motif. MPP interacts with multiple sites in the region, possibly in a similar manner to the interaction with the N-terminal presequence. In addition, MPP preferentially recognizes the unfolded structure of preSDHBÂRPS14. In mitochondria, MPP may recognize the stretched poly-protein during passage of the precursor through the translocational apparatus in the inner membrane, and cleaves the connecting region between the SDHB and RPS14 domains even before processing of the presequence); Saccharomyces cerevisiae [Oshima 2005]
- Ornithine carbamoyl transferase precursor + H2O -> Ornithine carbamoyl transferase intermediate form; Rattus norvegicus [Miura 1986]
- Ornithine carbamoyl transferase precursor + H2O -> Ornithine carbamoyl transferase intermediate form (EC 2.1.3.3, from human); Rattus norvegicus [Isaya 1991]
- Ornithine carbamoyl transferase precursor + H2O -> Ornithine carbamoyl transferase intermediate form (EC 2.1.3.3, from rat); Rattus norvegicus [Saavedra-Alanis 1994]
- P-25 peptide + H2O -> ? (matrix-targeting peptide containing cleavage site of authentic precursor protein); Saccharomyces cerevisiae [Yang 1991]
- P-27 protein precursor + H2O -> P-27 protein; Rattus norvegicus [Kumamoto 1986]
- P53 precursor + H2O -> P53 (i.e. subunit II of cytochrome c reductase complex, cleavage site: Tyr32-Ser33); Solanum tuberosum [Emmermann 1993b]
- P55 precursor + H2O -> P55 (i.e. subunit I of cytochrome c reductase complex, cleavage site: Ser32-Ser33); Solanum tuberosum [Emmermann 1993b]
- pea glutathione reductase + H2O -> ?; Solanum tuberosum [Rudhe 2004]
- plant mitochondrial carrier proteins + H2O -> ? (yeast mitochondria process the plant mitochondrial carrier protein to the same intermediate size as purified plant MPP. This intermediary processing does not occur in a temperature sensitive yeast mutant for MPP at the restrictive temperature); Saccharomyces cerevisiae, Saccharomyces cerevisiae MY111-2 [Murcha 2004]
- pre-F1FO-ATP synthase + H2O -> mature F1FO-ATP synthase + prepeptide (putative catalytically active Glu168); Saccharomyces cerevisiae [Osman 2007]
- Precytochrome b2-mouse dehydrofolate reductase fusion protein + H2O -> 31-aminoacid presequence + cytochrome b2-mouse dehydrofolate reductase protein; Saccharomyces cerevisiae [Jensen 1988, Witte 1988, Geli 1990, Yang 1991]
- Precytochrome b2-mouse dehydrofolate reductase fusion protein + H2O -> 31-aminoacid presequence + cytochrome b2-mouse dehydrofolate reductase protein (i.e. artificial fusion protein containing 22 amino acid presequence of cytochrome oxidase subunit IV fused to mouse dehydrofolate reductase, substitution of Arg2 or Tyr1 of matrix targeting sequence of cytochrome b2 prevents processing); Neurospora crassa [Arretz 1994]
- preprotein Din7 + H2O -> presequence + protein Din7; Saccharomyces cerevisiae, Saccharomyces cerevisiae ATCC 204508 [Burkhart 2015]
- preprotein Mrx8 + H2O -> presequence + protein Mrx8; Saccharomyces cerevisiae, Saccharomyces cerevisiae ATCC 204508 [Burkhart 2015]
- preprotein Yhb1 + H2O -> presequence + protein Yhb1; Saccharomyces cerevisiae, Saccharomyces cerevisiae ATCC 204508 [Burkhart 2015]
- Processing enhancing protein precursor + H2O -> Processing enhancing protein (i.e. PEP precursor, takes part in its own precursor activation; product: i.e. PEP); Neurospora crassa [Hawlitschek 1988]
- Processing enhancing protein precursor + H2O -> Processing enhancing protein (processed by the combined mature forms of MPP and processing enhancing protein; product: i.e. PEP); Neurospora crassa [Hawlitschek 1988, Schneider 1990]
- rat MDH precursor + H2O -> ?; Saccharomyces cerevisiae [Kojima 1998]
- Rhodanese with added MPP recognition site + H2O -> ? (i.e. R-3 site: Xaa-Arg-Xaa-Tyr-+-Ser/Ala, added after residue 22 of rhodanese, processed to a lesser extent than native precursor proteins, the term-+- depicts the point of cleavage); Rattus norvegicus [Waltner 1995]
- Rieske FES protein precursor + H2O -> Rieske FES protein intermediate form (from Neurospora); Spinacia oleracea, Solanum tuberosum [Eriksson 1992, Emmermann 1993a]
- Rieske FES protein precursor + H2O -> Rieske FES protein intermediate form (from Neurospora; product: from Neurospora); Rattus norvegicus [Saavedra-Alanis 1994]
- Rieske FES protein precursor + H2O -> Rieske FES protein intermediate form (product: from Neurospora); Neurospora crassa [Bassham 1994]
- RPG-Rhodanese with added MPP recognition site + H2O -> ? (i.e. R-3 site: Xaa-Arg-Xaa-Tyr-+-Ser/Ala, added after residue 22 of rhodanese, processed to a lesser extent than native precursor proteins, the term-+- depicts the point of cleavage); Rattus norvegicus [Waltner 1995]
- RPLVASVSLNVPASVRYSHTDIKVPDF + H2O -> ?; Bos taurus [Deng 1998]
- Serine-pyruvate aminotransferase precursor + H2O -> Serine-pyruvate aminotransferase; Rattus norvegicus [Miura 1986]
- Soluble mitochondrial heat stress protein + H2O -> ? (i.e. HSP68); Solanum tuberosum [Emmermann 1993a]
- TbIscU preprotein + H2O -> ?; Trypanosoma brucei [Mach 2013]
- Ubiquinol-cytochrome c reductase iron-sulfur subunit precursor + H2O -> Ubiquinol-cytochrome c reductase iron-sulfur subunit intermediate form (Neurospora crassa enzyme; product: from Neurospora); Rattus norvegicus [Isaya 1991]
- VPASVRYSHTDIK + H2O -> ?; Bos taurus [Deng 1998]

Metals and ions:
- GPP is a metallopeptidase; Giardia intestinalis [Smid 2008]
- atomic absorption spectroscopy: purified MAS1/MAS2-holoenzyme lacks significant amounts of zinc, manganese or cobalt, probably lost during purification; Saccharomyces cerevisiae [Yang 1991]
- consensus metal-binding motif HEliH, formed by amino acid residues 167-171 of Atp23; Saccharomyces cerevisiae [Osman 2007]
- metalloendopeptidase that does not contain His-Glu-X-X-His zinc-binding motif, cf. human insulinase or E. coli protease III; Saccharomyces cerevisiae, Neurospora crassa [Rawlings 1991]
- no activation by Ca2+, Mg2+, Cu2+, Ni2+ or Fe2+; Rattus norvegicus [Miura 1986]
- no externally added metal ions required; Solanum tuberosum [Emmermann 1993a, Emmermann 1993b]
- Co2+ (activation); Spinacia oleracea, Solanum tuberosum [Eriksson 1992]
- Co2+ (activation of chelator-inactivated enzyme); Saccharomyces cerevisiae [Böhni 1983a, Böhni 1983b]
- Co2+ (divalent cation required for enzyme activity); Bos taurus [Deng 1998]
- Co2+ (metalloprotease); Saccharomyces cerevisiae, Rattus norvegicus, Spinacia oleracea, Solanum tuberosum [Böhni 1983a, Böhni 1983b, Miura 1986, Yang 1991, Eriksson 1992]
- Co2+ (requirement); Rattus norvegicus [Miura 1986]
- Co2+ (requirement (in vitro, in vivo not identified yet)); Saccharomyces cerevisiae [Yang 1991]
- Fe2+ (divalent cation required for enzyme activity); Bos taurus [Deng 1998]
- Fe2+ (the N-terminus of MPP-processed frataxin shows a unique high-affinity iron site, and this iron center appears to mediate a self-cleavage reaction, the N-terminus blocks previously defined iron-binding sites located on the carboxylate-rich surface defined by the helix alpha1 and the beta-sheet beta1, most likely through electrostatic contact with the carboxylate-rich surface on the core protein, as well as inhibiting iron-promoted binding of the iron-sulfur cluster assembly scaffold partner protein, ISU, overview); Homo sapiens [Yoon 2007]
- Mg2+ (divalent cation required for enzyme activity); Bos taurus [Deng 1998]
- Mn2+ (activation); Spinacia oleracea, Solanum tuberosum [Eriksson 1992]
- Mn2+ (divalent cation required for enzyme activity); Bos taurus [Deng 1998]
- Mn2+ (metalloprotease); Rattus norvegicus, Saccharomyces cerevisiae [Miura 1986, Yang 1991]
- Mn2+ (requirement); Rattus norvegicus, Neurospora crassa, Saccharomyces cerevisiae [Miura 1986, Kleiber 1990, Schneider 1990, Yang 1991]
- Mn2+ (requirement (in vitro, in vivo not identified yet)); Saccharomyces cerevisiae [Yang 1991]
- Zn2+ (MPP is a zinc-metalloendopeptidase); Saccharomyces cerevisiae [Nishino 2007]
- Zn2+ (a zinc-metallopeptidase, the betaMPP subunit contains the zinc-binding motif, HxxEHx74E, essential for peptidase activity); Thermus thermophilus [Ohtsuka 2009]
- Zn2+ (activation); Spinacia oleracea, Solanum tuberosum [Eriksson 1992]
- Zn2+ (activation of chelator-inactivated enzyme); Saccharomyces cerevisiae [Böhni 1983a, Böhni 1983b]
- Zn2+ (contains zinc); Saccharomyces cerevisiae [Mossmann 2012]
- Zn2+ (divalent cation required for enzyme activity); Bos taurus [Deng 1998]
- Zn2+ (localized in the active site cavity); Saccharomyces cerevisiae [Taylor 2001]
- Zn2+ (not); Rattus norvegicus [Miura 1986]
- Zn2+ (the enzyme binds zinc); Trypanosoma brucei [Desy 2012]
- Zn2+ (the proteolytic subunit contains a zinc-binding catalytic site); Arabidopsis thaliana [Kwasniak 2012]
- Zn2+ (zinc binding motif in beta-MPP); Rattus norvegicus, Saccharomyces cerevisiae [Kitada 2003]
- Zn2+ (zinc-dependent metallopeptidase); Trypanosoma brucei [Mach 2013]

Activators (+):
- Processing enhancing protein (activation, stimulates MPP protein to full processing activity); Neurospora crassa [Hawlitschek 1988]
- Triton X-100; Bos taurus [Deng 1998]

Inhibitors (-):
- 4-aminobenzamidine; diisopropyl fluoride; isolated from bovine; no inhibition by leupeptin or pepstatin; no inhibition by serine protease inhibitors, e.g. antipain, chymostatin; no inhibition by tryptic inhibitors; pancreas, chicken egg white or soybean; PMSF; Saccharomyces cerevisiae [Böhni 1983b]
- 4-aminobenzamidine; tosyl-Lys chloromethyl ketone, tosyl-Phe chloromethyl ketone; Saccharomyces cerevisiae [McAda 1983]
- PMSF; Saccharomyces cerevisiae [Yang 1988]
- antimycin, phenylmethylsulfonyl fluoride, hemin, pepstatin, and N-ethylmaleimide are no inhibitors; Bos taurus [Deng 1998]
- arginine, synthetic helical 22 amino acid peptide derived from heparin-binding domain of antithrombin III (ATIII); pF1beta(51-54), pF1beta(49-54) or pF1beta(44-54); Spinacia oleracea [Sj๖ling 1994]
- bestatin; no inhibition by leupeptin or pepstatin; PMSF; Solanum tuberosum, Spinacia oleracea [Eriksson 1992]
- chicken cystatin; epoxysuccinyl-leucyl agmatine from Aspergillus japonicum (i.e. E-64); Neurospora crassa [Schneider 1990]
- epoxysuccinyl-leucyl agmatine from Aspergillus japonicum (i.e. E-64); no inhibition by antimycin A, myxothiazol; no inhibition by leupeptin or pepstatin; PMSF; Solanum tuberosum [Emmermann 1993a]
- glucagon, bovine serum albumin, rabbit reticulocyte lysate; Rattus norvegicus [Waltner 1995]
- isolated from dog; no inhibition by chymotryptic inhibitors; no inhibition by leupeptin or pepstatin; no inhibition by serine protease inhibitors, e.g. antipain, chymostatin; no inhibition by tryptic inhibitors; pancreas, chicken egg white or soybean; Saccharomyces cerevisiae [Böhni 1983a]
- pb2(1-20); Neurospora crassa [Arretz 1994]
- prepeptides pSynB2, p15; Saccharomyces cerevisiae [Yang 1991]
- 1,10-phenanthroline; Saccharomyces cerevisiae, Solanum tuberosum, Spinacia oleracea [Yang 1988, Jensen 1988, Yang 1991, Eriksson 1992, Murcha 2004]
- 1,10-phenanthroline (excess Co2+ (rat) restores; excess Mn2+ (bovine, rat) restores); Rattus norvegicus [Kumamoto 1986]
- 1,10-phenanthroline (excess Mn2+ (bovine, rat) restores); Bos taurus [Kumamoto 1986]
- 1,10-phenanthroline (excess Zn2+ or Co2+ partially restores); Saccharomyces cerevisiae [McAda 1983]
- 1,10-phenanthroline (excess Zn2+ or Co2+ partially restores; in vitro and in vivo); Saccharomyces cerevisiae [Böhni 1983b]
- 1,10-phenanthroline (excess Zn2+ or Co2+ partially restores; soluble matrix enzyme); Saccharomyces cerevisiae [Böhni 1983a]
- 1,10-phenanthroline (not Zn2+, Ca2+, Mg2+, Cu2+, Ni2+, Fe2+); Rattus norvegicus [Miura 1986]
- 3-Oxoacyl-CoA thiolase signal peptide (weak, cytochrome c oxidase subunit IV as substrate); Rattus norvegicus [Waltner 1995]
- Aldehyde dehydrogenase precursor peptide (cytochrome c oxidase subunit IV as substrate); Rattus norvegicus [Waltner 1995]
- antisense RNA (transformants expressing the anti-sense RNA of the beta subunit of MPP: beta subunit of MPP protein increases about 1.8-fold relative to the wild type, and its mRNA increases 4.5-fold, expression of alpha subunit also increases. Results indicate that expression is induced by the antisense RNA of the MPP's beta subunit gene); Dictyostelium discoideum [Nagayama 2008]
- ARAAARAAARAFAAAA (45% residual activity); Bos taurus [Song 1998]
- dithiothreitol (partial, 81% inhibition); Bos taurus [Deng 1998]
- EDTA; Bos taurus, Rattus norvegicus, Solanum tuberosum, Spinacia oleracea [Kumamoto 1986, Eriksson 1992, Deng 1998]
- EDTA (GPP is a metallopeptidase); Giardia intestinalis [Smid 2008]
- EDTA (excess Co2+ restores; excess Mn2+ restores; excess Zn2+, Co2+ partially restores); Saccharomyces cerevisiae [McAda 1983]
- EDTA (excess Mn2+ restores); Rattus norvegicus [Kleiber 1990]
- EDTA (excess Mn2+ restores; not Zn2+, Ca2+, Mg2+, Cu2+, Ni2+, Fe2+); Rattus norvegicus [Miura 1986]
- EDTA (excess Zn2+, Co2+ partially restores); Saccharomyces cerevisiae [Böhni 1983b]
- EDTA (excess Zn2+, Co2+ partially restores; soluble matrix enzyme); Saccharomyces cerevisiae [Böhni 1983a]
- ferricyanide (partial, 28% inhibition); Bos taurus [Deng 1998]
- GTP (Zn2+ or Co2+ in excess partially restores); Saccharomyces cerevisiae [Böhni 1983b]
- GTP (soluble matrix enzyme; Zn2+ or Co2+ in excess partially restores); Saccharomyces cerevisiae [Böhni 1983a]
- IAA (affects specifically MPP, less effective than NEM or PCMB, dithioerythritol protects); Neurospora crassa [Schneider 1990]
- iodoacetic acid (affects specifically MPP, less effective than NEM or PCMB, dithioerythritol protects); Neurospora crassa [Schneider 1990]
- Linker-deleted aldehyde dehydrogenase signal peptide (weak, cytochrome c oxidase subunit IV as substrate); Rattus norvegicus [Waltner 1995]
- Myxothiazol (partial, 58% inhibition); Bos taurus [Deng 1998]
- N-ethylmaleimide (affects specifically MPP, dithioerythritol protects); Neurospora crassa [Schneider 1990]
- N-ethylmaleimide (not); Solanum tuberosum [Emmermann 1993a]
- o-phenanthroline; Bos taurus [Deng 1998]
- o-phenanthroline (enzyme inhibition leads to degradation of the unprocessed preproteins in the mitochondrial matrix space); Homo sapiens, Saccharomyces cerevisiae [Mukhopadhyay 2007]
- PCMB (affects specifically MPP, dithioerythritol protects); Neurospora crassa [Schneider 1990]
- Peptide pb2(15-34) (derived from prepeptide of cytochrome b2 peptide pb2(1-31)); Neurospora crassa [Arretz 1994]
- Peptide pF1beta(1-18) (derived from prepeptide of beta-subunit of F1-ATP-synthase, much less effective than pF1beta(38-54), N-terminal presequence); Spinacia oleracea [Sj๖ling 1994]
- Peptide pF1beta(38-54) (derived from prepeptide of beta-subunit of F1-ATP-synthase, C-terminal presequence); Spinacia oleracea [Sj๖ling 1994]
- Prepeptide p25 (derived from amino terminal of cytochrome oxidase subunit IV precursor, kinetics); Saccharomyces cerevisiae [Yang 1991]
- Prepeptide p34 (derived from amino terminal of cytochrome oxidase subunit IV precursor, kinetics); Saccharomyces cerevisiae [Yang 1991]
- Prepeptide pb2(1-31) (derived from cytochrome b2 presequence); Neurospora crassa [Brunner 1995]
- Prepeptide pb2(1-31) (derived from cytochrome b2 presequence; kinetics); Neurospora crassa [Arretz 1994]
- Prepeptide pc1(1-36) (derived from cytochrome c1 presequence); Neurospora crassa [Arretz 1994]
- Prepeptide pF1beta(1-32) (derived from beta-subunit of F1-ATPase presequence); Neurospora crassa [Arretz 1994]
- Prepeptide pSynC or pSynA2 (less effective than p25 or p34); Saccharomyces cerevisiae [Yang 1991]
- Rhodanese (cytochrome c oxidase subunit IV as substrate); Rattus norvegicus [Waltner 1995]
- Rhodanese signal peptide; Rattus norvegicus [Waltner 1995]
- Zn2+ (bovine); Bos taurus [Kumamoto 1986]

References:
[Rawlings 1991] Rawlings, N.D.; Barrett, A.J. Homologues of insulinase, a new superfamily of metalloendopeptidases (1991), Biochem. J., 275, 389-391.
[Böhni 1983a] Böhni, P.C.; Daum, G. Processing of mitochondrial polypeptide precursors in yeast (1983), Methods Enzymol., 97, 311-323.
[McAda 1983] McAda, P.C.; Douglas, M.G. A yeast mitochondrial chelator-sensitive protease that processes cytoplasmically synthesized protein precursors: isolation from yeast and assay (1983), Methods Enzymol., 97, 337-344.
[Böhni 1983b] Böhni, P.C.; Daum, G.; Schatz, G. Import of proteins into mitochondria. Partial purification of a matrix-located protease involved in cleavage of mitochondrial precursor polypeptides (1983), J. Biol. Chem., 258, 4937-4943.
[Miura 1986] Miura, S.; Amaya, Y.; Mori, M. A metalloprotease involved in the processing of mitochondrial precursor proteins (1986), Biochem. Biophys. Res. Commun., 134, 1151-1159.
[Kumamoto 1986] Kumamoto, T.; Omura, T. Characterization of a mitochondrial matrix protease catalyzing the processing of adrenodoxin precursor (1986), J. Biochem., 100, 247-254.
[Hawlitschek 1988] Hawlitschek, G.; Schneider, H.; Schmidt, B.; Tropschug, M.; Hartl, F.U.; Neupert, W. Mitochondrial protein import: identification of processing peptidase and of PEP, a processing enhancing protein (1988), Cell, 53, 795-806.
[Yang 1988] Yang, M.; Jensen, R.E.; Yaffe, M.P.; Oppliger, W.; Schatz, G. Import of proteins into yeast mitochondria: the purified matrix processing protease contains two subunits which are encoded by the nuclear MAS1 and MAS2 genes (1988), EMBO J., 7, 3857-3862.
[Jensen 1988] Jensen, R.E.; Yaffe, M.P. Import of proteins into yeast mitochondria: the nuclear MAS2 gene encodes a component of the processing protease that is homologous to the MAS1-encoded subunit (1988), EMBO J., 7, 3863-3871.
[Witte 1988] Witte, C.; Jensen, R.E.; Yaffe, M.P.; Schatz, G. MAS1, a gene essential for yeast mitochondrial assembly, encodes a subunit of the mitochondrial processing protease (1988), EMBO J., 7, 1439-1447.
[Kleiber 1990] Kleiber, J.; Kalousek, F.; Swaroop, M.; Rosenberg, L.E. The general mitochondrial matrix processing protease from rat liver: structural characterization of the catalytic subunit (1990), Proc. Natl. Acad. Sci. USA, 87, 7978-7982.
[Geli 1990] Geli, V.; Yang, M.; Suda, K.; Lustig, A.; Schatz, G. The MAS-encoded processing protease of yeast mitochondria. Overproduction and characterization of its two nonidentical subunits (1990), J. Biol. Chem., 265, 19216-19222.
[Schneider 1990] Schneider, H.; Arretz, M.; Wachter, E.; Neupert, W. Matrix processing peptidase of mitochondria. Structure-function relationships (1990), J. Biol. Chem., 265, 9881-9887.
[Isaya 1991] Isaya, G.; Kalousek, F.; Fenton, W.A.; Rosenberg, L.E. Cleavage of precursors by the mitochondrial processing peptidase requires a compatible mature protein or an intermediate octapeptide (1991), J. Cell Biol., 113, 65-76.
[Yang 1991] Yang, M.; Geli, V.; Oppliger, W.; Suda, K.; James, P.; Schatz, G. The MAS-encoded processing protease of yeast mitochondria. Interaction of the purified enzyme with signal peptides and a purified precursor protein (1991), J. Biol. Chem., 266, 6416-6423.
[Eriksson 1992] Eriksson, A.C.; Glaser, E. Mitochondrial processing proteinase: a general processing proteinase of spinach leaf mitochondria is a membrane-bound enzyme (1992), Biochim. Biophys. Acta, 1140, 208-214.
[Emmermann 1993a] Emmermann, M.; Schmitz, U.K. The cytochrome c reductase integrated processing peptidase from potato mitochondria belongs to a new class of metalloendoproteases (1993), Plant Physiol., 103, 615-620.
[Emmermann 1993b] Emmermann, M.; Braun, H.P.; Arretz, M.; Schmitz, U.K. Characterization of the bifunctional cytochrome c reductase-processing peptidase complex from potato mitochondria (1993), J. Biol. Chem., 268, 18936-18942.
[Saavedra-Alanis 1994] Saavedra-Alanis, V.M.; Rysavy, P.; Rosenberg, L.E.; Kalousek, F. Rat liver mitochondrial processing peptidase. Both alpha- and beta-subunits are required for activity (1994), J. Biol. Chem., 269, 9284-9288.
[Arretz 1994] Arretz, M.; Schneider, H.; Guiard, B.; Brunner, M.; Neupert, W. Characterization of the mitochondrial processing peptidase of Neurospora crassa (1994), J. Biol. Chem., 269, 4959-4967.
[Geli 1993] Geli, V. Functional reconstitution in Escherichia coli of the yeast mitochondrial matrix peptidase from its two inactive subunits (1993), Proc. Natl. Acad. Sci. USA, 90, 6247-6251.
[Sj๖ling 1994] Sj๖ling, S.; Eriksson, A.C.; Glaaser, E. A helical element in the C-terminal domain of the N. plumbaginifolia F1 beta presequence is important for recognition by the mitochondrial processing peptidase (1994), J. Biol. Chem., 269, 32059-32062.
[Bassham 1994] Bassham, D.C.; Creighton, A.M.; Arretz, M.; Brunner, M.; Robinson, C. Efficient but aberrant cleavage of mitochondrial precursor proteins by the chloroplast stromal processing peptidase (1994), Eur. J. Biochem., 221, 523-528.
[Brunner 1995] Brunner, M.; Neupert, W. Purification and characterization of mitochondrial processing peptidase of Neurospora crassa (1995), Methods Enzymol., 248, 717-728.
[Waltner 1995] Waltner, M.; Weiner, H. Conversion of a nonprocessed mitochondrial precursor protein into one that is processed by the mitochondrial processing peptidase (1995), J. Biol. Chem., 270, 26311-26317.
[Kitada 2001] Kitada, S.; Kojima, K.; Ito, A. Glu191 and Asp195 in rat mitochondrial processing peptidase beta subunit are involved in effective cleavage of precursor protein through interaction with the proximal arginine (2001), Biochem. Biophys. Res. Commun., 287, 594-599.
[Song 1998] Song, M.C.; Ogishima, T.; Ito, A. Importance of residues carboxyl terminal relative to the cleavage site in substrates of mitochondrial processing peptidase for their specific recognition and cleavage (1998), J. Biochem., 124, 1045-1049.
[Deng 1998] Deng, K.; Zhang, L.; Kachurin, A.M.; Yu, L.; Xia, D.; Kim, H.; Deisenhofer, J.; Yu, C.A. Activation of a matrix processing peptidase from the crystalline cytochrome bc1 complex of bovine heart mitochondria (1998), J. Biol. Chem., 273, 20752-20757.
[Shimokata 1998] Shimokata, K.; Kitada, S.; Ogishima, T.; Ito, A. Role of alpha-subunit of mitochondrial processing peptidase in substrate recognition (1998), J. Biol. Chem., 273, 25158-25163.
[Kojima 1998] Kojima, K.; Kitada, S.; Shimokata, K.; Ogishima, T.; Ito, A. Cooperative formation of a substrate binding pocket by alpha- and beta-subunits of mitochondrial processing peptidase (1998), J. Biol. Chem., 273, 32542-32546.
[Kitada 1998] Kitada, S.; Kojima, K.; Shimokata, K.; Ogishima, T.; Ito, A. Glutamate residues required for substrate binding and cleavage activity in mitochondrial processing peptidase (1998), J. Biol. Chem., 273, 32547-32553.
[Kitada 2003] Kitada, S.; Yamasaki, E.; Kojima, K.; Ito, A. Determination of the cleavage site of the presequence by mitochondrial processing peptidase on the substrate binding scaffold and the multiple subsites inside a molecular cavity (2003), J. Biol. Chem., 278, 1879-1885.
[Taylor 2001] Taylor, A.B.; Smith, B.S.; Kitada, S.; Kojima, K.; Miyaura, H.; Otwinowski, Z.; Ito, A.; Deisenhofer, J. Crystal structures of mitochondrial processing peptidase reveal the mode for specific cleavage of import signal sequences (2001), Structure, 9, 615-625.
[Janata 2004] Janata, J.; Hola, K.; Kubala, M.; Gakh, O.; Parkhomenko, N.; Matuskova, A.; Kutejova, E.; Amler, E. Substrate evokes translocation of both domains in the mitochondrial processing peptidase alpha-subunit during which the C-terminus acts as a stabilizing element (2004), Biochem. Biophys. Res. Commun., 316, 211-217.
[Oshima 2005] Oshima, T.; Yamasaki, E.; Ogishima, T.; Kadowaki, K.; Ito, A.; Kitada, S. Recognition and processing of a nuclear-encoded polyprotein precursor by mitochondrial processing peptidase (2005), Biochem. J., 385, 755-761.
[Nomura 2006] Nomura, H.; Athauda, S.B.; Wada, H.; Maruyama, Y.; Takahashi, K.; Inoue, H. Identification and reverse genetic analysis of mitochondrial processing peptidase and the core protein of the cytochrome bc1 complex of Caenorhabditis elegans, a model parasitic nematode (2006), J. Biochem., 139, 967-979.
[Rudhe 2004] Rudhe, C.; Clifton, R.; Chew, O.; Zemam, K.; Richter, S.; Lamppa, G.; Whelan, J.; Glaser, E. Processing of the dual targeted precursor protein of glutathione reductase in mitochondria and chloroplasts (2004), J. Mol. Biol., 343, 639-647.
[Murcha 2004] Murcha, M.W.; Elhafez, D.; Millar, A.H.; Whelan, J. The N-terminal extension of plant mitochondrial carrier proteins is removed by two-step processing: the first cleavage is by the mitochondrial processing peptidase (2004), J. Mol. Biol., 344, 443-454.
[Nishino 2007] Nishino, T.G.; Kitano, K.; Kojima, K.; Ogishima, T.; Ito, A.; Kitada, S. Spatial orientation of mitochondrial processing peptidase and a preprotein revealed by fluorescence resonance energy transfer (2007), J. Biochem., 141, 889-895.
[Mukhopadhyay 2007] Mukhopadhyay, A.; Yang, C.S.; Wei, B.; Weiner, H. Precursor protein is readily degraded in mitochondrial matrix space if the leader is not processed by mitochondrial processing peptidase (2007), J. Biol. Chem., 282, 37266-37275.
[Yoon 2007] Yoon, T.; Dizin, E.; Cowan, J.A. N-terminal iron-mediated self-cleavage of human frataxin: regulation of iron binding and complex formation with target proteins (2007), J. Biol. Inorg. Chem., 12, 535-542.
[Osman 2007] Osman, C.; Wilmes, C.; Tatsuta, T.; Langer, T. Prohibitins interact genetically with Atp23, a novel processing peptidase and chaperone for the F1Fo-ATP synthase (2007), Mol. Biol. Cell, 18, 627-635.
[Burri 2006] Burri, L.; Williams, B.A.; Bursac, D.; Lithgow, T.; Keeling, P.J. Microsporidian mitosomes retain elements of the general mitochondrial targeting system (2006), Proc. Natl. Acad. Sci. USA, 103, 15916-15920.
[Nagayama 2008] Nagayama, K.; Itono, S.; Yoshida, T.; Ishiguro, S.; Ochiai, H.; Ohmachi, T. Antisense RNA inhibition of the beta subunit of the Dictyostelium discoideum mitochondrial processing peptidase induces the expression of mitochondrial proteins (2008), Biosci. Biotechnol. Biochem., 72, 1836-1846.
[Smid 2008] Smid, O.; Matuskova, A.; Harris, S.R.; Kucera, T.; Novotny, M.; Horvathova, L.; Hrdy, I.; Kutejova, E.; Hirt, R.P.; Embley, T.M.; Janata, J.; Tachezy, J. Reductive evolution of the mitochondrial processing peptidases of the unicellular parasites trichomonas vaginalis and giardia intestinalis (2008), PLoS Pathog., 4, e1000243.
[Naamati 2009] Naamati, A.; Regev-Rudzki, N.; Galperin, S.; Lill, R.; Pines, O. Dual targeting of Nfs1 and discovery of its novel processing enzyme, Icp55 (2009), J. BIOL. CHEM., 284, 30200-30208.
[Ohtsuka 2009] Ohtsuka, J.; Ichihara, Y.; Ebihara, A.; Nagata, K.; Tanokura, M. Crystal structure of TTHA1264, a putative M16-family zinc peptidase from Thermus thermophilus HB8 that is homologous to the β subunit of mitochondrial processing peptidase (2009), Proteins, 75, 774-780.
[Mossmann 2012] Mossmann, D.; Meisinger, C.; Voegtle, F. Processing of mitochondrial presequences (2012), Biochim. Biophys. Acta, 1819, 1098-1106.
[Mach 2013] Mach, J.; Poliak, P.; Matuskova¡, A.; Zarsky V.; Janata, J.; Lukes, J.; Tachezy, J. An advanced system of the mitochondrial processing peptidase and core protein family in Trypanosoma bruceiand multiple origins of the Core I subunit in eukaryotes (2013), Genome Biol. Evol., 5, 860-875.
[Desy 2012] Desy, S.; Schneider, A.; Mani, J. Trypanosoma brucei has a canonical mitochondrial processing peptidase (2012), Mol. Biochem. Parasitol., 185, 161-164.
[Kwasniak 2012] Kwasniak, M.; Pogorzelec, L.; Migdal, I.; Smakowska, E.; Janska, H. Proteolytic system of plant mitochondria (2012), Physiol. Plant., 145, 187-195.
[Marcondes 2015] Marcondes, M.F.; Alves, F.M.; Assis, D.M.; Hirata, I.Y.; Juliano, L.; Oliveira, V.; Juliano, M.A. Substrate specificity of mitochondrial intermediate peptidase analysed by a support-bound peptide library (2015), FEBS open bio, 5, 429-436 .
[Burkhart 2015] Burkhart, J.M.; Taskin, A.A.; Zahedi, R.P.; Voegtle, F.N. Quantitative profiling for substrates of the mitochondrial presequence processing protease reveals a set of nonsubstrate proteins increased upon proteotoxic stress (2015), J. Proteome Res., 14, 4550-4563 .